(-)-microperfuranone biosynthesis (MetaCyc pathway; reactions matched in BKMS-react)

1. 3-phenyl-2-oxopropanoate + ATP + H2O = (-)-microperfuranone + AMP + diphosphate + CO2
   enzyme:  (EC 6.3.2)
   note: natural substrates
   ids: MetaCyc RXN-15813
Gene names in square brackets are Swiss-Prot proteins with that EC number.